Pathway figure: mTOR at the nexus of nutrition, growth, ageing and disease
Paper: mTOR at the nexus of nutrition, growth, ageing and disease. Grace Y. Liu, et al. Nat Rev Mol Cell Biol. ;21(4):183-203. PMC7102936, F5
Text mining of the figure suggests these Homo sapiens genes: BDNF, NF1, PTEN, RHEB, PC

Caption: A. In the brain, mTOR complex 1 (mTORC1) signalling is activated not just by nutrients and insulin but also by several tissue-specific inputs, including the neurotransmitter glutamate and the neurotrophic growth factor brain-derived neurotrophic factor (BDNF). Dysregulation of the mTORC1 pathway is associated with a set of characteristic neurodevelopmental diseases, collectively termed ’mTORopathies’. Patients with mTORopathies suffer from severe epilepsy and may also display focal cortical dysplasia, macrocephaly or megalencephaly, cognitive and social defects, and benign tumours. Proteins from genes bearing mutations in neurodevelopmental diseases are shown in blue. B. Roles of mTORC1 and mTORC2 during neuronal development. Ablation of mTORC1 or mTORC2 in the nervous system perturbs cell and organ size and disrupts the cortical architecture of the brain. mTORC1 deletion also causes early postnatal lethality. C. Roles of mTORC1 and mTORC2 in postnatal maintenance of synaptic plasticity and homeostasis. mTORC1 regulates activity-dependent synaptic translation through its substrates eukaryotic initiation factor 4E-binding protein 2 (4E-BP2) and p70 S6 kinase 1 (S6K1) to strengthen or weaken a given neuronal circuit; moreover, it also promotes synaptic plasticity by pruning obsolete synapses through autophagy. Autophagy may additionally play a neuroprotective role by degrading misfolded proteins and damaged organelles. mTORC2 remodels the actin cytoskeleton in response to neuronal signal transmission and helps convert transient excitatory events into long-term memory. AMPK, AMP-activated protein kinase; ASD, autism spectrum disorder; GATOR, GAP activity towards the Rags; IRS, insulin receptor substrate; LKB, liver kinase B1; NF1, neurofibromatosis type 1; PIP2, phosphatidylinositol (4,5)-bisphosphate; PIP3, phosphatidylinositol (3,4,5)-trisphosphate; PKC, protein kinase C; PMSE, polyhydramnios, megalencephaly and symptomatic epilepsy; PTEN, phosphatase and tensin homologue; STRADα, STE20-related kinase adapter protein-α; TSC, tuberous sclerosis complex.
